Causal activity model. Organism: Danio rerio.

1. activity of stat5a [mutant phenotype: PMID 36995466]
   is causally upstream of or within regulation of lipid metabolic process [mutant phenotype: PMID 36995466]

2. activity of stat5a [mutant phenotype: PMID 36995466]
   is causally upstream of or within regulation of lymphocyte differentiation [mutant phenotype: PMID 36995466]

Gene products: stat5a

Model: Regulation of lymphocyte differentiation enabled by stat5a Drer